One subsystem of iIT341, a genome-scale metabolic model of Helicobacter pylori 26695: 74 reactions.

Boundary reactions, extracellular space, both ways: Pimelate; Protoheme; Phosphate; Fe2+; Iron (Fe3+); H+; L-Histidine; L-Isoleucine; L-Leucine; L-Methionine; Ammonium; Sulfate; Thiamin; L-Valine; D-Alanine; L-Alanine; L-Arginine.
Boundary reactions, extracellular space, leaves the system: L-Phenylalanine; Formate; Fumarate; D-Galactose; D-Glucose; L-Glutamine; L-Glutamate; Glycine; Guanosine; Guanine; Hydrogen; Carbonic acid; H2O; Hypoxanthine; L-Lactate; L-Lysine; L-Malate; Sodium; Nickel; NMN; Nitrite; Nitrate; Nitric oxide; Ornithine; Orotate; L-Proline; Pyruvate; D-Serine; L-Serine; Succinate; L-Threonine; Thymidine; L-Tryptophan; L-Tyrosine; Uracil; Urea; Uridine; Xanthine; Ethanol; Acrylamide; Acetate; Acetoacetate; Acetaldehyde; Acetamide; Adenine; Adenosine; 2-Oxoglutarate; L-Asparagine; L-Aspartate; Citrate; CO2; L-Cysteine; Cytidine; Deoxyadenosine; Deoxycytidine; Deoxyuridine.
Boundary reactions, extracellular space, enters the system: O2.

Subsystem: Extracellular exchange